Nerol
KEGG compound C09871
Also called: (Z)-3,7-Dimethylocta-2,6-dien-1-ol

## Properties
* Formula: C10H18O
* Exact mass: 154.1358
* Mol weight: 154.25

## Reactions
* Nerol + NADP+ <=> cis-Citral + NADPH + H+ (R08083, EC 1.1.1.183)
* Geranyl diphosphate <=> Nerol (R08393)
* Neryl diphosphate + H2O <=> Nerol + Diphosphate (R12672, EC 3.1.7.13)

## Pathways
* Pinene, camphor and geraniol degradation (map00907)
* Biosynthesis of terpenoids and steroids (map01062)
* Microbial metabolism in diverse environments (map01120)

## Classification
* Lipids > PR  Prenol lipids > PR01 Isoprenoids > PR0102 C10 isoprenoids (monoterpenes) > PR010201 Acyclic monoterpenoids
* Phytochemical compounds > Terpenoids > Monoterpenoids (C10) > Linear monoterpenes

## Cross-references
* CAS: 106-25-2
* PubChem: 12057
* ChEBI: 29452
* LIPIDMAPS: LMPR0102010010
* KNApSAcK: C00000855
* PDB-CCD: NZZ[PDBj]
* NIKKAJI: J3.241G
